Sarcosine Oncometabolite Pathway
Source: PathBank, through Pathway Commons. Organism: Homo sapiens.
Pathway Commons derived these pairs by rule from the database's reactions. Any PMIDs belong to those reactions, and may not test the pair.

Network:
- ALDH7A1 catalyses a step that precedes the step catalysed by BHMT [PMID 8798461, 20207735].
- BHMT catalyses a step that precedes the step catalysed by DMGDH [PMID 6180732, 8798461]; MAT2A, MAT2B [PMID 8798461, 9175157, 9281325, 10514445, 10644686, 12163696 and 1 more]; MTR.
- CHDH catalyses a step that precedes the step catalysed by ALDH7A1 [PMID 12951056, 14429690, 20207735, 23906661].
- DMGDH catalyses a step that precedes the step catalysed by GNMT, MTR; SARDH [PMID 1123190, 10444331, 10767172, 11231903, 22825317]; SHMT2 [PMID 6180732, 8999870].
- GNMT catalyses a step that precedes the step catalysed by SARDH, SHMT1, SHMT2.
- Each of MAT2A, MAT2B catalyses a step that precedes the step catalysed by GNMT [PMID 9175157, 10514445, 10644686, 10843803, 11810299, 12163696 and 1 more].
- MTR catalyses a step that precedes the step catalysed by MAT2A, MAT2B [PMID 2407589, 8968736, 8968737, 9013615, 9175157, 10514445 and 3 more]; SHMT1 [PMID 2407589, 8505317, 8611185, 8968736, 9013615, 9038835].
- SARDH catalyses a step that precedes the step catalysed by GNMT, MTR, SHMT1; SHMT2 [PMID 8505317, 8611185, 9038835, 10444331, 21876188, 22825317].
- SHMT1 catalyses a step that precedes the step catalysed by ALDH7A1, MAT2A, MAT2B; GNMT [PMID 627563, 3110140, 6795186, 8505317, 8611185, 9038835 and 5 more]; SHMT2 [PMID 627563, 8999870].
- SHMT2 catalyses a step that precedes the step catalysed by DMGDH [PMID 6180732, 8999870]; GNMT [PMID 8999870]; MTR, SHMT1.
- SLC44A1 catalyses a step that precedes the step catalysed by CHDH [PMID 12951056, 14429690, 19357133, 23906661].
- SLC44A2 catalyses a step that precedes the step catalysed by CHDH.
- acceptor is consumed under control of CHDH [PMID 23906661].
- choline is consumed under control of CHDH [PMID 12951056, 14429690, 15321791, 23906661].
- water is consumed under control of ALDH7A1, MAT2A, MAT2B, SHMT1.
- S-adenosyl-L-methionine is consumed under control of GNMT [PMID 10843803, 11810299].
- Each of ATP, L-methionine is consumed under control of MAT2A, MAT2B.
- glycine is consumed under control of GNMT [PMID 10843803, 11810299]; SHMT1, SHMT2 [PMID 8505317, 8611185, 9038835].
- sarcosine is consumed under control of GNMT; SARDH [PMID 10444331].
- (6R)-5,10-methylenetetrahydrofolate(2-) is consumed under control of SHMT1 [PMID 8505317, 8611185, 9038835].
- 5-methyltetrahydrofolic acid is consumed under control of MTR [PMID 8968736, 9013615]; SHMT2.
- betaine aldehyde is consumed under control of ALDH7A1 [PMID 20207735].
- NAD(+) is consumed under control of ALDH7A1.
- S-adenosyl-L-homocysteine is consumed under control of GNMT.
- L-serine is consumed under control of SHMT1, SHMT2 [PMID 8505317, 8611185, 9038835].
- homocysteine is consumed under control of BHMT; MTR [PMID 20532609].
- N,N-dimethylglycine is consumed under control of DMGDH [PMID 1123190, 10767172].
- glycine betaine is consumed under control of BHMT [PMID 8798461, 9281325, 18230605, 18457970, 23665415].
- 5,6,7,8-tetrahydrofolic acid is consumed under control of SHMT1.
- tetrahydrofolyl-poly(glutamic acid) macromolecule is consumed under control of DMGDH [PMID 6180732]; SARDH; SHMT2 [PMID 8999870].
- acceptor is used to produce betaine aldehyde, electron donor.
- choline is used to produce electron donor; betaine aldehyde [PMID 12951056, 14429690, 15321791].
- water is used to produce 5,6,7,8-tetrahydrofolic acid, L-serine, NADH, S-adenosyl-L-methionine, diphosphate(4-), glycine betaine, phosphate(3-).
- S-adenosyl-L-methionine is used to produce sarcosine [PMID 10843803, 11810299]; S-adenosyl-L-homocysteine [PMID 1528988, 1594447, 1847521, 1965190, 2001229, 2403362 and 29 more].
- Each of ATP, L-methionine is used to produce S-adenosyl-L-methionine, diphosphate(4-), phosphate(3-).
- glycine is used to produce S-adenosyl-L-homocysteine, sarcosine [PMID 10843803, 11810299]; L-serine [PMID 8505317, 8611185, 9038835]; 5,6,7,8-tetrahydrofolic acid, tetrahydrofolyl-poly(glutamic acid) macromolecule.
- sarcosine is used to produce 5-methyltetrahydrofolic acid, S-adenosyl-L-methionine; glycine [PMID 10444331, 10642506].
- (6R)-5,10-methylenetetrahydrofolate(2-) is used to produce L-serine [PMID 8505317, 8611185, 9038835]; 5,6,7,8-tetrahydrofolic acid.
- 5-methyltetrahydrofolic acid is used to produce L-methionine [PMID 8968736, 9013615]; 5,6,7,8-tetrahydrofolic acid, L-serine, tetrahydrofolyl-poly(glutamic acid) macromolecule.
- betaine aldehyde is used to produce NADH; glycine betaine [PMID 7646513, 10505788, 15321791, 20207735].
- NAD(+) is used to produce NADH, glycine betaine.
- S-adenosyl-L-homocysteine is used to produce S-adenosyl-L-methionine [PMID 2001229, 2403362, 9380738, 11559542]; glycine.
- L-serine is used to produce 5-methyltetrahydrofolic acid, water; (6R)-5,10-methylenetetrahydrofolate(2-), glycine [PMID 8505317, 8611185, 9038835].
- homocysteine is used to produce 5,6,7,8-tetrahydrofolic acid, L-methionine, N,N-dimethylglycine.
- N,N-dimethylglycine is used to produce sarcosine [PMID 1123190, 10767172]; 5-methyltetrahydrofolic acid.
- glycine betaine is used to produce L-methionine, N,N-dimethylglycine [PMID 9281325].
- 5,6,7,8-tetrahydrofolic acid is used to produce (6R)-5,10-methylenetetrahydrofolate(2-), glycine, water.
- tetrahydrofolyl-poly(glutamic acid) macromolecule is used to produce 5-methyltetrahydrofolic acid, glycine, sarcosine.
- ALDH7A1 controls production of NADH; glycine betaine [PMID 20207735].
- BHMT controls production of L-methionine, N,N-dimethylglycine [PMID 9281325].
- CHDH controls production of electron donor; betaine aldehyde [PMID 12951056, 14429690, 15321791, 23906661].
- DMGDH controls production of sarcosine [PMID 1123190, 10767172]; 5-methyltetrahydrofolic acid.
- GNMT controls production of S-adenosyl-L-methionine, glycine; S-adenosyl-L-homocysteine, sarcosine [PMID 10843803, 11810299].
- Each of MAT2A, MAT2B controls production of S-adenosyl-L-methionine, diphosphate(4-), phosphate(3-).
- MTR controls production of L-methionine [PMID 8968736, 9013615]; 5,6,7,8-tetrahydrofolic acid.
- SARDH controls production of glycine [PMID 10444331]; 5-methyltetrahydrofolic acid.
- SHMT1 controls production of 5,6,7,8-tetrahydrofolic acid, water; glycine [PMID 627563, 8505317, 8611185, 9038835]; (6R)-5,10-methylenetetrahydrofolate(2-), L-serine [PMID 8505317, 8611185, 9038835].
- SHMT2 controls production of glycine [PMID 627563, 8505317, 8611185, 9038835]; 5-methyltetrahydrofolic acid; L-serine [PMID 8505317, 8611185, 9038835]; tetrahydrofolyl-poly(glutamic acid) macromolecule [PMID 8999870].
- acceptor reacts with choline.
- water reacts with (6R)-5,10-methylenetetrahydrofolate(2-), ATP, L-methionine, NAD(+), betaine aldehyde, glycine.
- S-adenosyl-L-methionine reacts with glycine [PMID 10843803, 11810299].
- ATP reacts with L-methionine.
- glycine reacts with (6R)-5,10-methylenetetrahydrofolate(2-) [PMID 8505317, 8611185, 9038835]; 5-methyltetrahydrofolic acid.
- sarcosine reacts with S-adenosyl-L-homocysteine, tetrahydrofolyl-poly(glutamic acid) macromolecule.
- 5-methyltetrahydrofolic acid reacts with homocysteine.
- betaine aldehyde reacts with NAD(+).
- L-serine reacts with 5,6,7,8-tetrahydrofolic acid, tetrahydrofolyl-poly(glutamic acid) macromolecule.
- homocysteine reacts with glycine betaine.
- N,N-dimethylglycine reacts with tetrahydrofolyl-poly(glutamic acid) macromolecule.
- Found in complexes with one another: MAT2A, MAT2B [PMID 14681455, 25075345].
- Found in complexes with one another: SLC44A1, SLC44A2.

Genes (13): ALDH7A1, BHMT, CHDH, DMGDH, GNMT, MAT2A, MAT2B, MTR, SARDH, SHMT1, SHMT2, SLC44A1, SLC44A2
Small molecules (23): (6R)-5,10-methylenetetrahydrofolate(2-); 5,6,7,8-tetrahydrofolic acid; 5-methyltetrahydrofolic acid; ATP; L-methionine; L-serine; N,N-dimethylglycine; NAD(+); NADH; S-adenosyl-L-homocysteine; S-adenosyl-L-methionine; acceptor; betaine aldehyde; choline; diphosphate(4-); electron donor; glycine; glycine betaine; homocysteine; phosphate(3-); sarcosine; tetrahydrofolyl-poly(glutamic acid) macromolecule; water